A pathway curated in 1 organisms.

Members:
- Mycinamicin VIII C21 methyl hydroxylase (EC 1.14.-.-), 1 protein
- Ferredoxin MycCII, 1 protein
- Mycinamicin VI 2''-O-methyltransferase (EC 2.1.1.238), 1 protein: mycinamicin VI + S-adenosyl-L-methionine = mycinamicin III + S-adenosyl-L-homocysteine + H(+)
- Mycinamicin III 3''-O-methyltransferase (EC 2.1.1.237), 1 protein: mycinamicin III + S-adenosyl-L-methionine = mycinamicin IV + S-adenosyl-L-homocysteine + H(+)
- Mycinamicin IV hydroxylase/epoxidase (EC 1.14.-.-), 1 protein

Pathway: mycinamicin biosynthesis (antibiotic biosynthesis).
